Organism: Rattus norvegicus
Source: iPTMnet
Note: the organism is that of the substrates

Substrates (phosphorylation sites) (1):
- Jun (Jun proto-oncogene, AP-1 transcription factor subunit): S63 (SIGNOR); S73 (SIGNOR); PMID 1749429

Enzyme: Hras
